Candidate Homo sapiens genes, from OCR of the figure and alias matching: RAD51, ERCC1, XRCC1, PRKDC, XRCC5, XRCC6, ATR, ATM

Caption: The cell signaling pathways that are involved in DNA damage. Excision repair cross-complementation group genes (ERCC-1/-4), X-ray repair complementing defective repair in Chinese hamsters’ cell genes (XRCC-1/-5/-6), poly(ADP-ribose) polymerase 1 (PARP1), the Fanconi anemia gene complex (FANC-A/-C/-D2/-E/-F/-G/-L), Rad51 recombinase (RAD51), ATM serine/threonine kinase (ATM), ATR serine/threonine kinase (ATR), protein kinase, DNA-activated catalytic polypeptide (PRKDC), and the breast cancer, early onset genes (BRCA1/2) are included in the DNA damage pathway. Specific nodes in the pathway that are therapeutically actionable are mentioned (adapted from https://www.mycancergenome.org/).
Paper: Genetic Aberrations of DNA Repair Pathways in Prostate Cancer: Translation to the Clinic. Aruni Ghose, et al. Int J Mol Sci. 2021 Sep;22(18):9783. PMC8471942, F1
Pathway figure: Genetic Aberrations of DNA Repair Pathways in Prostate Cancer: Translation to the Clinic
